YNCD0003W (SGD:S000006629)
GO-CAM causal activity model. Organism: Saccharomyces cerevisiae S288C.

Annotated activities:
- YNCD0003W acts in translational elongation [PMID 9023104]
- YNCD0003W has triplet codon-amino acid adaptor activity [PMID 9023104]
Other statements:
- YNCD0003W (located in cytosol) [PMID 9023104]